MNXR152728: ATP:D-fructose 6-phosphotransferase

Reaction: ATP (MNXM3) + Beta-D-fructose (MNXM729618) = ADP (MNXM40333) + Beta-D-Fructose 6-phosphate (MNXM730218)
Not balanced or not checked.
EC numbers: 2.7.1.1 (hexokinase); 2.7.1.4 (fructokinase)

The same reaction in each source database:
- BiGG ABFPT (ATP:D-fructose 6-phosphotransferase): ADP C10H12N5O10P2 + H+ + Beta-D-Fructose 6-phosphate = ATP C10H12N5O13P3 + Beta-D-fructose
- BiGG ABFPTh (ATP:D-fructose 6-phosphotransferase, chloroplast): ADP C10H12N5O10P2 + Beta-D-Fructose 6-phosphate + H+ = ATP C10H12N5O13P3 + Beta-D-fructose
